Curated chemical-gene interactions, Comparative Toxicogenomics Database
Organism: Homo sapiens

Interactions in context:
- the compound results in decreased activity of [P2RX2 protein binds to P2RX3 protein] (PMID 12482951)
- the compound results in decreased activity of [P2RX3 protein binds to P2RX3 protein] (PMID 12482951)

Effects on cell and tissue processes:
- the compound inhibits the reaction [2',3'-O-(2,4,6-trinitrophenyl)adenosine 5'-triphosphate inhibits the reaction [alpha,beta-methyleneadenosine 5'-triphosphate affects cellular calcium ion homeostasis]], in Mesencephalon, Neural Stem Cells, Cell Line, Intracellular Space (PMID 33269408)
- the compound inhibits the reaction [alpha,beta-methyleneadenosine 5'-triphosphate affects cellular calcium ion homeostasis], in Mesencephalon, Neural Stem Cells, Cell Line, Intracellular Space (PMID 33269408)

Compound: A-317491 (MeSH C470346)
